4-amino-4-deoxy-beta-L-arabinose-lipid A biosynthesis in Yersinia pestis

Class: Lipopolysaccharide metabolism

Member: Undecaprenyl phosphate-alpha-4-amino-4-deoxy-L-arabinose arabinosyl transferase, gene arnT (YPO2418), UniProt Q8ZDX9, EC 2.4.2.43
  4-amino-4-deoxy-alpha-L-arabinopyranosyl di-trans,octa-cis-undecaprenyl phosphate + lipid IVA = lipid IIA + di-trans,octa-cis-undecaprenyl phosphate.
  Location: Cell inner membrane; Multi-pass membrane protein
  Function: Catalyzes the transfer of the L-Ara4N moiety of the glycolipid undecaprenyl phosphate-alpha-L-Ara4N to lipid A. The modified arabinose is attached to lipid A and is required for resistance to polymyxin and cationic antimicrobial peptides.
  Evidence for the pathway: by sequence model
